Regulon: PdxR3 regulon
Organism: Rhodococcus erythropolis PR4
Source: RegPrecise 3
Regulator type: Transcription factor
Size: 2 genes in 2 operons
Method: comparative genomics reconstruction; positions are relative to the first gene's start codon
Biological process: Pyridoxine/pyridoxal homeostasis
Regulator family: GntR/MocR
Regulator locus tag: RER_14310
Regulog: PdxR3 - Nocardiaceae

Regulated operons:
Operon COG2364
  Sites: ATGCGGGCTTCACGGAAGTGGCAC at -93 (score 3.3); AGTCCAGTATCGACAACTTGGCTA at -23 (score 4.7)
  COG2364 (RER_23600): Predicted membrane protein
Operon pdxR3
  Site: TAGCCAAGTTGTCGATACTGGACT at -26 (score 4.7)
  pdxR3 (RER_14310): Transcriptional regulator, GntR/MocR family
